Text mining of the figure suggests these Homo sapiens genes: NLK, CER1, APC, SMAD4, SMAD3, BAMBI, SOST, LEP, SKP1, CUL1, RBX1, RHOA, ROCK2, IFNG, THBS1, LTBP1, FST, PITX2, NODAL

Caption: . Map of Wnt signaling pathway and TGF-beta signaling pathway.
Paper: Analysis of the transcriptional regulation of cancer-related genes by aberrant DNA methylation of the cis-regulation sites in the promoter region during hepatocyte carcinogenesis caused by arsenic. Zhuang Miao, et al. Oncotarget. 2015 Aug 28;6(25):21493-21506. PMC4673281, F6
Pathway figure: Analysis of the transcriptional regulation of cancer-related genes by aberrant DNA methylation of the cis-regulation sites in the promoter region during hepatocyte carcinogenesis caused by arsenic
